Curated chemical-gene interactions, Comparative Toxicogenomics Database (part 1 of 4)
Organism: Mus musculus

The compound results in increased expression of mRNA:
- Ada, Adipor2, Amigo2, Anln, Apold1, Arl4d, Arrdc2, B4galt1, Cables1, Cacng5, Card14, Card6, Ccdc180, Ccn1, Cdhr1, Cebpd, Cetn3, Cibar1, Cirbp, Cmtm3, Cnbp, Col6a3, Csrnp1, Dchs1, Dio2, Dnajc7, Dyrk3, Ebf3, Ecel1, Emilin2, Errfi1, Etnppl, Eva1c, Exosc2, F3, Fam43a, Sack1d, Fas, Fbxo10, Fhip1a, Fhl2, Fkbp5, Folr1, Fzd2, Galnt15, Gimap6, Gpr37, Hapln2, Havcr2, Hif3a, Hmgb2, Ifrd1, Il12rb1, Irak1bp1, Irak2, Kcnk6, Kif1c, Kirrel2, Klf15, Klhdc7a, Lbhd2, Lfng, Lrrc74b, Lurap1l, Lzts1, Maff, Magoh, Map3k6, Mc4r, Mfrp, Mfsd2a, Mlph, Nanos2, Ncf1, Nde1, Nfkbia, Nostrin, Notch4, Nrros, Ola1, Olfml2b, Otx2, Parp1, Pdk4, Pim3, Plekhf1, Plp1, Pmaip1, Pnpla2, Ppif, Ppp1r3g, Prr5, Ptpdc1, Rapgef3, Rasd1, Rbm3, Rhob, Rhou, Rrp8, Rtl3, Samd3, Sap30, Sh3bp2, Slc2a1, Sln, Smim3, Snhg5, Spns2, Spsb1, Sspn, Sult1a1, Tceal8, Tcim, Tlr7, Tmem252, Tmem52, Trib1, Tsc22d3, Txnip, Xdh (PMID 29408467)
- Akr1b7, Angptl6, Aqp9, Atf3, Atf5, Atp2a3, Avil, Cars1, Casp4, Cd274, Cdkn1a, Cdkn2a, Cdkn2b, Chac1, Chd2, Clec4e, Col4a1, Cox6a2, Cpeb1, Csprs, Ctsg, Ddit3, Ddit4, Dnmt3l, Dusp1, Eif4ebp1, Gadd45a, Gclm, Gdf15, Glrp1, Gpt2, Gstm1, Gstm6, H1f2, H2ac6, H2bc21, H3c4, H3c6, Herpud1, Hmox1, Hp, Htatip2, Jdp2, Lcn2, Mef2b, Mmp23, Mt2, Ndrg1, Neurl1a, Nfe2l1, Nfkb1, Nfkbib, Nqo1, Nupr1, Pcdha1, Pcdha11, Pfn2, Plin2, Plk2, Plpp3, Ppp1r15a, Ptgir, Ptpn14, Relb, Saa3, Sars1, Sfxn4, Slc1a4, Slc2a6, Slc30a1, Slc39a4, Slc3a2, Slc40a1, Slc6a9, Slc7a11, Sned1, Soat2, Sox4, Spic, Sqstm1, Srxn1, Stx11, Tnfaip2, Traf1, Vegfa, Vwf (PMID 21542829)
- Ano3, Arpp21, Bcl11b, Cap1, Cbln1, Cryab, Drd1, Egr3, Fam107a, Gpr6, Gpr88, Grm5, Homer1, Hpca, Hsd11b1, Junb, Lmo7, Nr4a1, Pde10a, Piga, Plcd4, Ppp3r1, Prkcd, Ramp3, Rem2, S100b, Sdc4, Sgk1, Shox2, Sowaha, Strip2, Syne1, Tmcc3, Tmem163, Tmem63a, Tomm70a, Tubb4a, Ugt1a5 (PMID 21955143)
- Atf6, Ern1, Hspa5, Il1b, Il6, Nos2, Tnf (PMID 31680560)
- Cited2, Dars1, Gck, Nmu, Perp, Trim8, Znrf1 (PMID 12237329)
- Eomes, Gprc5b, Itgb1bp1, Slc15a2, Ywhaz (PMID 18584336)
- Dll1, Gas1, Hes2, Map3k8 (PMID 30742662)
- Atf4, Trib3 (PMID 16616335)
- Kl, Ttr (PMID 28481360)
- Bdnf (PMID 12657697)
- Cd40 (PMID 32942172)
- Cnr1 (PMID 31636565)
- Dcc (PMID 33168583)
- Egr1 (PMID 11553284)
- Fosb (PMID 29082320)
- Gata3 (PMID 14741435)
- Gfap (PMID 36529297)

The compound results in decreased expression of mRNA:
- Ablim1, Acss1, Adgra2, Adgre5, Ahdc1, Anks6, Aplnr, Ascl1, Axin2, Bahcc1, Banp, Bcl9l, Bmp6, Brpf3, C2cd4c, Capn15, Cbfa2t3, Ccdc117, Ccdc190, Cd248, Cd93, Cdh5, Cldn5, Cxcl12, Cyb561d1, Ddit4l, Dtx4, Ephb3, Ets1, F5, Fam181a, Fam53b, Fasn, Fgfrl1, Foxf2, Gas1, Gjb2, Gkn3, Gprc5c, H2bc6, Hes1, Hes5, Ier5l, Il10rb, Inhbb, Itga10, Kcng1, Kcnh4, Kcnj9, Kdr, Klf10, Lef1, Mapk7, Meis1, Mir124a-1hg, Mycn, N4bp1, Nfya, Nos3, Notum, Oat, Oprl1, Parp4, Pcdh8, Pde4a, Pdgfrb, Phtf1, Pik3c2b, Pisd-ps1, Pisd-ps2, Plau, Plekho2, Podxl, Polr1b, Pou3f3, Prdm16os, Prelp, Rarg, Rasl10a, Rbpj, Rcor2, Rflnb, Rubcn, Sall2, She, Slc16a1, Sox13, Sox18, Sox2, Sox21, Sox9, St3gal1, Stat2, Stk40, Stx2, Syt17, Tex10, Thbd, Tie1, Tmem121b, Tmem44, Tnfaip3, Tnfrsf25, Tnfsf10, Tram2, Txlna, Vgll4, Vwa1, Wnt7a, Zfp36l1, Zfp36l2, Zfp467, Zic4, Zswim3 (PMID 29408467)
- Abtb3, Adgra1, Adora2a, Ak5, Aqp4, Atrx, Bcas1, Bok, Camk2a, Ccdc136, Cck, Cirbp, Cmtm5, Cnr1, Crh, Csdc2, Dhcr24, Dlg4, Dusp6, Efhd1, Foxp1, Fxyd7, Gabrg2, Gal, Gcnt2, Gfap, Gjc2, Gng11, Gprc5b, Hmgcs1, Hnrnpl, Igsf1, Lin7c, Litaf, Lpl, Mctp1, Nrn1, Nrxn3, Ntng1, Opalin, Patj, Pdlim2, Phldb1, Plekhg1, Pllp, Prr18, Pvalb, Rph3a, Septin8, Serpinb1a, Serpinf1, Sertad4, Slc17a6, Slc6a7, St8sia3, Syt9, Tmem125, Zic1 (PMID 21955143)
- Aatk, Abca2, Apbb1, Araf, Arl2bp, Camk2b, Cpne6, Cx3cl1, Efs, Eif4g1, Fkbp8, Get3, Hpcal4, Hsp90b1, Kif1a, Klf9, Lgi1, Lrp1, Map2, Mat2a, Mgll, Morf4l1, Ndrg4, Nsg1, Nsg2, Olig1, Pink1, Plekhb1, Plp1, Ppp2r1a, Ptgds, Ptprn, Ptprs, Puf60, Rab3c, Rplp0, Rtn3, Scd2, Serpine2, Sirt3, Smn1, Srsf1, Tagln3, Tpd52, Tsc22d1, Usp9x (PMID 12237329)
- Aqp9, Axl, Ccl22, Cdkn1a, Cish, Cxcr4, Fas, Fos, Il6, Mir5123, Mr1, Nos2, Rsad2, Socs1 (PMID 30742662)
- Cbx3, Galc, Hspa8, Pop4, Rasgrf1, Sc5d (PMID 18584336)
- Chst10, Cytip, Ifnb1, Il1b, Ly86 (PMID 21542829)
- Acaca, Dagla, Daglb, Naaa (PMID 30232874)
- Gria1, Grin2a, Grin2b (PMID 19912468)
- Cat, Sod2 (PMID 31680560)
- Cd80, Cd86 (PMID 32942172)
- Keap1, Ntrk2 (PMID 31636565)
- Cnr2 (PMID 28578322)
- Il12rb2 (PMID 14741435)
- Unc5c (PMID 33168583)

The compound results in increased expression of protein:
- Calb2, Ca8, Cops4, Crmp1, Ddah1, Fgb, Gnao1, Gnb5, Hpcal1, Ldhb, Lxn, Phgdh, Prdx2, Samm50, Septin8, Vps29 (PMID 18584336)
- Arfip1, Atg4b, Clic4, Dsp, H2az1, Krt16, Krt42, Krt6a, Lsm4, Rab8b, Sfn, Tmsb4x, Ubxn8 (PMID 30134192)
- Atf6, Hspa5, Il1b, Il6, Nox4, Rela, Tnf (PMID 31680560)
- Cnp, Mag, Mbp, Mog, Plp1 (PMID 32956517)
- Cd80, Itgae (PMID 32942172)
- Cdk5, Cdk5r1 (PMID 29082320)
- Cited2, Gck (PMID 12237329)
- Egr1, Fos (PMID 11553284)
- Bax (PMID 31636565)
- Bbc3 (PMID 36912754)
- Bdnf (PMID 28402427)
- Cnr2 (PMID 26824325)
- Faah (PMID 29414765)
- Slc27a4 (PMID 30232874)
- Sqstm1 (PMID 32773031)
- Syp (PMID 28481360)

The compound results in decreased expression of protein:
- Arsb, Atp5pf, Cox5a, Mecr, Mtch1, Nrgn, Psmd14, Riok1, Sel1l, Sirpb1c, Timm8a1, Tmem44, Try10 (PMID 30134192)
- Alb, Gpi1, Hnrnpk, Hspa8, Ndufs1, Nono (PMID 18584336)
- Ccr7, Cd86, Cx3cr1, Itgam, Ly6c1 (PMID 32942172)
- Fabp1, Scp2 (PMID 30232874)
- Bcl2 (PMID 31680560)
- Cnr1 (PMID 16760363)
- Cnr2 (PMID 28578322)
- Grin1 (PMID 28648819)
- Ifng (PMID 18792785)
- Pecam1 (PMID 29307655)
- Rhoa (PMID 29158718)

The compound results in increased phosphorylation of protein:
- Akt1, Eif4ebp1 (PMID 32956517)
- Ern1, Mapk14 (PMID 31680560)
- Mapk8, Mapk9 (PMID 24184660)
- Mtor, Rps6kb1 (PMID 32329240)
- Creb1 (PMID 28481360)
- Rps6 (PMID 29748632)
- Ulk1 (PMID 32773031)

The compound affects the expression of mRNA:
- Casp1, Ccn2, Kl (PMID 28481360)
- Cnr1 (PMID 16760363)

The compound affects the expression of protein:
- Cd40, Cd86 (PMID 32942172)
- Fos (PMID 15280883)
- Syn1 (PMID 28481360)

The compound affects the phosphorylation of protein:
- Mapk1, Mapk3 (PMID 28481360)
- Akt1 (PMID 31436397)

The compound results in decreased activity of protein:
- Cat (PMID 31680560)
- Htr3a (PMID 20800662)

The compound results in increased expression of:
- Cnr1 (PMID 17289082)
- Il4 (PMID 14741435)

The compound results in decreased phosphorylation of protein:
- Gsk3b (PMID 29082320)
- Slc11a2 (PMID 27681840)

The compound results in increased activity of protein:
- Mapk1, Mapk3 (PMID 11553284)

The compound results in increased expression of protein modified form:
- Mapk1, Mapk3 (PMID 26824325)

The compound results in increased localization of protein:
- Calb2 (PMID 18584336)

The compound affects the localization of protein:
- Cnr1 (PMID 31436397)

The compound binds to protein:
- Cox4i1 (PMID 29992186)

The compound deficiency affects the expression of protein:
- Fos (PMID 27126842)

The compound results in increased expression of protein alternative form:
- Fosb (PMID 29082320)

The compound affects the secretion of protein:
- Ifng (PMID 15815632)

The compound results in decreased expression of:
- Ifng (PMID 14741435)

The compound results in increased degradation of protein modified form:
- Map1lc3b (PMID 27635674)

The compound results in increased secretion of protein:
- Tgfb1 (PMID 32942172)

Interactions in context:
- ABCB1A affects the susceptibility to the compound (PMID 18331373)
- the compound affects the reaction [FABP1 protein affects the expression of ACACA mRNA] (PMID 30232874)
- [the compound co-treated with enterotoxin B, staphylococcal] affects the expression of AIFM2 mRNA (PMID 32872332)
- CNR1 protein affects the reaction [the compound affects the phosphorylation of AKT1 protein] (PMID 31436397)
- CNR2 protein affects the reaction [the compound affects the phosphorylation of AKT1 protein] (PMID 31436397)
- the compound inhibits the reaction [APP protein modified form results in increased expression of NOS2 mRNA] (PMID 26819091)
- [lipopolysaccharide, E coli O55-B5 co-treated with the compound] results in increased expression of AQP9 mRNA (PMID 30742662)
- NUPR1 affects the reaction [the compound results in increased expression of ATF4 mRNA] (PMID 16616335)
- [the compound co-treated with enterotoxin B, staphylococcal] affects the expression of ATG10 mRNA (PMID 32872332)
- ATG5 protein promotes the reaction [the compound results in increased lipidation of MAP1LC3B protein] (PMID 27635674)
- [the compound co-treated with enterotoxin B, staphylococcal] affects the expression of ATG5 mRNA (PMID 32872332)
- [the compound co-treated with enterotoxin B, staphylococcal] affects the expression of BAD mRNA (PMID 32872332)
- [the compound co-treated with enterotoxin B, staphylococcal] affects the expression of BAX mRNA (PMID 32872332)
- anacardic acid inhibits the reaction [the compound results in increased expression of BDNF mRNA] (PMID 28481360)
- CNR1 protein affects the reaction [the compound results in increased expression of BDNF mRNA] (PMID 28481360)
- DISC1 protein affects the reaction [the compound results in increased expression of BDNF protein] (PMID 28402427)
- Rimonabant inhibits the reaction [the compound results in increased expression of BDNF mRNA] (PMID 20929960)
- SL 327 inhibits the reaction [the compound results in increased expression of BDNF mRNA] (PMID 12657697)
- CNR1 protein affects the reaction [the compound affects the expression of CASP1 mRNA] (PMID 28481360)
- [the compound co-treated with enterotoxin B, staphylococcal] affects the expression of CASP1 mRNA (PMID 32872332)
- [the compound co-treated with enterotoxin B, staphylococcal] affects the expression of CASP14 mRNA (PMID 32872332)
- the compound inhibits the reaction [Glutamic Acid results in increased activity of CASP3 protein] (PMID 27654887)
- the compound results in increased activity of and results in increased cleavage of CASP3 protein (PMID 31680560)
- the compound results in increased activity of and results in increased cleavage of CASP9 protein (PMID 31680560)
- the compound inhibits the reaction [enterotoxin B, staphylococcal results in increased expression of CCL2 protein] (PMID 32754917, 32872332)
- the compound inhibits the reaction [lipopolysaccharide, Escherichia coli O111 B4 results in increased expression of CCL2 protein] (PMID 32385136)
- [lipopolysaccharide, E coli O55-B5 co-treated with the compound] results in decreased expression of CCL22 mRNA (PMID 30742662)
- [the compound co-treated with enterotoxin B, staphylococcal] affects the expression of CCL5 protein (PMID 32754917)
- the compound inhibits the reaction [enterotoxin B, staphylococcal results in increased expression of CCL5 protein] (PMID 32872332)
- CNR1 protein affects the reaction [the compound affects the expression of CCN2 mRNA] (PMID 28481360)
- [the compound results in increased susceptibility to the compound] which results in increased expression of CDK5 protein (PMID 29082320)
- [the compound results in increased susceptibility to the compound] which results in increased expression of CDK5R1 protein (PMID 29082320)
- [lipopolysaccharide, E coli O55-B5 co-treated with the compound] results in decreased expression of CISH mRNA (PMID 30742662)
- Rimonabant inhibits the reaction [the compound results in increased expression of CNP protein] (PMID 32956517)
- SR 144528 inhibits the reaction [the compound results in increased expression of CNP protein] (PMID 32956517)
- temsirolimus inhibits the reaction [the compound results in increased expression of CNP protein] (PMID 32956517)
- [1,3-dimethoxy-5-methyl-2-(3-methyl-6-(1-methylethenyl)-2-cyclohexen-1-yl)benzene co-treated with CNR1 protein] affects the susceptibility to the compound (PMID 30550613)
- CNR1 affects the susceptibility to the compound (PMID 17927447)
- CNR1 gene mutant form inhibits the reaction [the compound results in decreased expression of and results in decreased phosphorylation of CREB1 protein] (PMID 19912468)
- CNR1 gene mutant form inhibits the reaction [the compound results in decreased expression of GRIA1] (PMID 19912468)
- CNR1 gene mutant form inhibits the reaction [the compound results in decreased expression of GRIN2A] (PMID 19912468)
- CNR1 gene mutant form inhibits the reaction [the compound results in decreased expression of GRIN2B] (PMID 19912468)
- CNR1 gene mutant form inhibits the reaction [the compound results in decreased expression of IFNG protein] (PMID 18792785)
- CNR1 gene mutant form inhibits the reaction [the compound results in decreased expression of IL12RB2 mRNA] (PMID 18792785)
- CNR1 gene mutant form inhibits the reaction [the compound results in increased phosphorylation of and results in increased activity of MAPK1 protein] (PMID 12657697)
- CNR1 gene mutant form inhibits the reaction [the compound results in increased phosphorylation of and results in increased activity of MAPK3 protein] (PMID 12657697)
- CNR1 gene mutant form results in decreased susceptibility to the compound (PMID 26460022)
- CNR1 protein affects the reaction [the compound affects the expression of SYN1 protein] (PMID 28481360)
- CNR1 protein affects the reaction [the compound affects the phosphorylation of MAPK1 protein] (PMID 31436397)
- CNR1 protein affects the reaction [the compound affects the phosphorylation of MAPK3 protein] (PMID 31436397)
- CNR1 protein affects the reaction [the compound results in increased expression of KL mRNA] (PMID 28481360)
- CNR1 protein affects the reaction [the compound results in increased expression of SQSTM1 protein] (PMID 32773031)
- CNR1 protein affects the reaction [the compound results in increased expression of TTR mRNA] (PMID 28481360)
- CNR1 protein affects the reaction [the compound results in increased phosphorylation of MTOR protein] (PMID 32329240)
- CNR1 protein affects the reaction [the compound results in increased phosphorylation of RPS6KB1 protein] (PMID 32329240)
- CNR1 protein affects the susceptibility to the compound (PMID 10318961, 30550613)
- CNR1 protein results in increased susceptibility to the compound (PMID 26460022, 31178692)
- CNR1 results in increased susceptibility to the compound (PMID 19912468)
- the compound affects the reaction [FABP1 protein affects the expression of CNR1 mRNA] (PMID 30232874)
- the compound inhibits the reaction [3-(2-hydroxy-4-(1,1-dimethylheptyl)phenyl)-4-(3-hydroxypropyl)cyclohexanol binds to CNR1 protein] (PMID 20600638, 27527584)
- [Phencyclidine co-treated with the compound] results in decreased expression of CNR1 protein (PMID 28648819)
- CNR2 gene mutant form inhibits the reaction [the compound results in decreased expression of IFNG protein] (PMID 18792785)
- CNR2 protein affects the reaction [the compound affects the phosphorylation of MAPK1 protein] (PMID 31436397)
- CNR2 protein affects the reaction [the compound affects the phosphorylation of MAPK3 protein] (PMID 31436397)
- the compound binds to and results in increased activity of CNR2 protein (PMID 27194477)
- the compound inhibits the reaction [3-(2-hydroxy-4-(1,1-dimethylheptyl)phenyl)-4-(3-hydroxypropyl)cyclohexanol binds to CNR2 protein] (PMID 27527584)
- iodopravadoline inhibits the reaction [the compound results in increased expression of CNR2 protein] (PMID 26824325)
- [the compound co-treated with enterotoxin B, staphylococcal] affects the expression of COA4 mRNA (PMID 32872332)
- [the compound co-treated with enterotoxin B, staphylococcal] affects the expression of COA8 mRNA (PMID 32872332)
- COMT affects the susceptibility to the compound (PMID 20631688)
- [the compound co-treated with enterotoxin B, staphylococcal] affects the expression of COX18 mRNA (PMID 32872332)
- [the compound co-treated with enterotoxin B, staphylococcal] affects the expression of COX4 mRNA (PMID 32872332)
- [the compound co-treated with enterotoxin B, staphylococcal] affects the expression of COX4I1 mRNA (PMID 32872332)
- [the compound co-treated with enterotoxin B, staphylococcal] affects the expression of COX6A1 mRNA (PMID 32872332)
- [the compound co-treated with enterotoxin B, staphylococcal] affects the expression of COX7A1 mRNA (PMID 32872332)
- the compound affects the reaction [FABP1 protein affects the expression of CPT1A mRNA] (PMID 30232874)
- the compound results in decreased expression of and results in decreased phosphorylation of CREB1 protein (PMID 19912468)
- Rimonabant inhibits the reaction [the compound results in decreased expression of and results in decreased phosphorylation of CREB1 protein] (PMID 19912468)
- the compound affects the reaction [enterotoxin B, staphylococcal affects the expression of CSF1R mRNA] (PMID 32612530)
- the compound inhibits the reaction [enterotoxin B, staphylococcal results in decreased expression of CSF1R protein] (PMID 32612530)
- the compound inhibits the reaction [enterotoxin B, staphylococcal results in increased expression of CXCL1 protein] (PMID 32872332)
- the compound inhibits the reaction [Lipopolysaccharides results in increased expression of and results in increased secretion of CXCL8 protein] (PMID 26824325)
- [lipopolysaccharide, E coli O55-B5 co-treated with the compound] results in increased expression of CXCR4 mRNA (PMID 30742662)
- [lipopolysaccharide, E coli O55-B5 co-treated with the compound] results in increased expression of DDIT4 mRNA (PMID 30742662)
- [the compound co-treated with enterotoxin B, staphylococcal] affects the expression of DEFB1 mRNA (PMID 32754917)
- [the compound co-treated with enterotoxin B, staphylococcal] affects the expression of DEFB2 mRNA (PMID 32754917)
- DISC1 protein affects the susceptibility to the compound (PMID 28402427, 30219209)
- [DISC1 protein affects the susceptibility to the compound] which affects the expression of PTGS2 mRNA (PMID 30219209)
- [DISC1 protein affects the susceptibility to the compound] which affects the expression of PTGS2 protein (PMID 30219209)
- [DISC1 protein affects the susceptibility to the compound] which affects the phosphorylation of NFKBIA protein (PMID 30219209)
- [DISC1 protein affects the susceptibility to the compound] which affects the phosphorylation of RELA protein (PMID 30219209)
- the compound inhibits the reaction [lipopolysaccharide, E coli O55-B5 results in increased expression of DLL1 mRNA] (PMID 30742662)
- DRD1 protein affects the reaction [the compound results in increased expression of SQSTM1 protein] (PMID 32773031)
- SL 327 inhibits the reaction [the compound results in increased expression of EGR1 mRNA] (PMID 11553284, 12657697)
- SL 327 inhibits the reaction [the compound results in increased expression of EGR1 protein] (PMID 11553284)
- the compound results in increased phosphorylation of and results in increased activity of ELK1 protein (PMID 11553284)
- SCH 23390 inhibits the reaction [the compound results in increased phosphorylation of and results in increased activity of ELK1 protein] (PMID 11553284)
- SL 327 inhibits the reaction [the compound results in increased phosphorylation of and results in increased activity of ELK1 protein] (PMID 11553284)
- the compound affects the reaction [FABP1 protein affects the expression of FAAH protein] (PMID 30232874)
- FABP1 protein affects the reaction [the compound results in increased expression of FAAH protein] (PMID 29414765)
- the compound affects the reaction [FABP1 protein affects the expression of FASN mRNA] (PMID 30232874)
- the compound affects the reaction [FABP1 protein affects the expression of NAPEPLD protein] (PMID 30232874)
- FABP1 protein affects the metabolism of the compound (PMID 31110286)
- FABP1 protein affects the reaction [the compound results in increased abundance of anandamide] (PMID 29414765)
- FABP1 protein affects the reaction [the compound results in increased abundance of glyceryl 2-arachidonate] (PMID 29414765)
- FABP1 protein affects the transport of the compound (PMID 30232874)
- [FABP1 protein affects the transport of the compound] which affects the abundance of 11-hydroxy-delta(9)-tetrahydrocannabinol (PMID 30232874)
- [FABP1 protein affects the transport of the compound] which affects the abundance of 11-nor-delta(9)-tetrahydrocannabinol-9-carboxylic acid (PMID 30232874)
- the compound affects the reaction [FABP4 protein affects the expression of SLC27A4 protein] (PMID 30232874)
- the compound inhibits the reaction [Risperidone results in increased expression of FOS protein] (PMID 28272498)
- HCRT gene mutant form inhibits the reaction [the compound results in increased expression of FOS protein] (PMID 26799708)
- [NRG1 affects the susceptibility to the compound] which affects the expression of FOS protein (PMID 17905522)
- SL 327 inhibits the reaction [the compound results in increased expression of FOS protein] (PMID 11553284, 12657697)
- [the compound results in increased susceptibility to the compound] which results in decreased expression of FOSB mRNA (PMID 29082320)
- [the compound results in increased susceptibility to the compound] which results in increased expression of FOSB mRNA alternative form (PMID 29082320)
- [the compound results in increased susceptibility to the compound] which results in increased expression of FOSB protein alternative form (PMID 29082320)
- the compound affects the reaction [enterotoxin B, staphylococcal affects the expression of FOXP3 mRNA] (PMID 32612530)
- FYN results in increased susceptibility to the compound (PMID 12657697)
- [lipopolysaccharide, E coli O55-B5 co-treated with the compound] results in increased expression of GAS1 mRNA (PMID 30742662)
- SR 144528 inhibits the reaction [the compound results in increased expression of GATA3 mRNA] (PMID 14741435)
- Rimonabant inhibits the reaction [the compound results in increased expression of GFAP mRNA] (PMID 36529297)
- the compound promotes the reaction [4-iodo-2,5-dimethoxyphenylisopropylamine results in increased activity of GNAI1 protein] (PMID 29748632)
- Sirolimus inhibits the reaction [the compound promotes the reaction [4-iodo-2,5-dimethoxyphenylisopropylamine results in increased activity of GNAI1 protein]] (PMID 29748632)
- the compound promotes the reaction [4-iodo-2,5-dimethoxyphenylisopropylamine results in increased activity of GNAI3 protein] (PMID 29748632)
- Sirolimus inhibits the reaction [the compound promotes the reaction [4-iodo-2,5-dimethoxyphenylisopropylamine results in increased activity of GNAI3 protein]] (PMID 29748632)
- [the compound results in increased susceptibility to 4-iodo-2,5-dimethoxyphenylisopropylamine] which results in increased activity of GNAO1 protein (PMID 29748632)
- the compound promotes the reaction [4-iodo-2,5-dimethoxyphenylisopropylamine results in increased activity of GNAZ protein] (PMID 29748632)
- Sirolimus inhibits the reaction [the compound promotes the reaction [4-iodo-2,5-dimethoxyphenylisopropylamine results in increased activity of GNAZ protein]] (PMID 29748632)
- GPR55 protein affects the susceptibility to the compound (PMID 31877572)
- the compound results in decreased expression of and results in increased import of GRIA1 protein (PMID 19912468)
- Rimonabant inhibits the reaction [the compound results in decreased expression of GRIA1] (PMID 19912468)
- [Phencyclidine co-treated with the compound] results in decreased expression of GRIN1 protein (PMID 28648819)
- the compound results in decreased expression of and results in increased import of GRIN2A protein (PMID 19912468)
- Rimonabant inhibits the reaction [the compound results in decreased expression of GRIN2A] (PMID 19912468)
- the compound results in decreased expression of and results in increased import of GRIN2B protein (PMID 19912468)
- Rimonabant inhibits the reaction [the compound results in decreased expression of GRIN2B] (PMID 19912468)
- [the compound results in increased susceptibility to the compound] which results in decreased phosphorylation of GSK3B protein (PMID 29082320)
- [lipopolysaccharide, E coli O55-B5 co-treated with the compound] results in increased expression of HMOX1 mRNA (PMID 30742662)
- [the compound co-treated with enterotoxin B, staphylococcal] affects the expression of HRK mRNA (PMID 32872332)
- Dactinomycin promotes the reaction [the compound results in decreased activity of HTR3A protein] (PMID 20800662)
- HTR6 protein affects the reaction [the compound results in increased phosphorylation of MTOR protein] (PMID 32329240)
- HTR6 protein affects the reaction [the compound results in increased phosphorylation of RPS6KB1 protein] (PMID 32329240)
- the compound inhibits the reaction [lipopolysaccharide, E coli O55-B5 results in increased expression of IFNB1 mRNA] (PMID 19910459)
- the compound inhibits the reaction [lipopolysaccharide, E coli O55-B5 results in increased secretion of IFNB1 protein] (PMID 19910459)
- [lipopolysaccharide, E coli O55-B5 co-treated with the compound] results in decreased expression of IFNB1 mRNA (PMID 30742662)
- [the compound inhibits the reaction [Antigens results in increased expression of MIR21A mRNA]] which results in decreased expression of IFNG mRNA (PMID 27038180)
- the compound inhibits the reaction [enterotoxin B, staphylococcal results in increased expression of IFNG protein] (PMID 32612530, 32754917, 32872332)
- the compound inhibits the reaction [[Lipopolysaccharides co-treated with IFNG] results in increased abundance of Nitric Oxide] (PMID 8765472)
- the compound inhibits the reaction [Streptozocin results in increased expression of IFNG mRNA] (PMID 11357882)
- the compound affects the reaction [Estradiol results in increased expression of IGF1 mRNA] (PMID 8390853)
- the compound promotes the reaction [enterotoxin B, staphylococcal results in increased expression of IL10 protein] (PMID 32612530)
- the compound promotes the reaction [lipopolysaccharide, Escherichia coli O111 B4 results in increased expression of IL10 protein] (PMID 32385136)
- the compound promotes the reaction [Lipopolysaccharides results in increased expression of and results in increased secretion of IL10 protein] (PMID 26824325)
- the compound results in increased expression of and results in increased secretion of IL10 protein (PMID 26824325)
- iodopravadoline inhibits the reaction [the compound results in increased expression of and results in increased secretion of IL10 protein] (PMID 26824325)
- Rimonabant inhibits the reaction [the compound promotes the reaction [lipopolysaccharide, Escherichia coli O111 B4 results in increased expression of IL10 protein]] (PMID 32385136)
- the compound inhibits the reaction [Streptozocin results in increased expression of IL12B mRNA] (PMID 11357882)
- Rimonabant inhibits the reaction [the compound results in decreased expression of IL12RB2 mRNA] (PMID 14741435, 18792785)
- the compound inhibits the reaction [enterotoxin B, staphylococcal results in increased expression of IL1B protein] (PMID 32872332)
- the compound inhibits the reaction [lipopolysaccharide, E coli O55-B5 results in increased expression of IL1B mRNA] (PMID 19910459)
- the compound inhibits the reaction [lipopolysaccharide, E coli O55-B5 results in increased secretion of IL1B protein] (PMID 19910459)
- the compound inhibits the reaction [Lipopolysaccharides results in increased expression of and results in increased secretion of IL1B protein] (PMID 26824325)
- the compound inhibits the reaction [enterotoxin B, staphylococcal results in increased expression of IL2 protein] (PMID 32872332)
- the compound inhibits the reaction [[Ionomycin co-treated with Tetradecanoylphorbol Acetate] results in increased expression of IL2 mRNA] (PMID 8662742)
- the compound inhibits the reaction [[Ionomycin co-treated with Tetradecanoylphorbol Acetate] results in increased secretion of IL2 protein] (PMID 8662742)
- the compound promotes the reaction [Tetradecanoylphorbol Acetate results in increased secretion of IL2 protein] (PMID 11809870)
- the compound inhibits the reaction [[Azoxymethane co-treated with Dextran Sulfate] results in increased secretion of IL22 protein] (PMID 32942172)
- the compound inhibits the reaction [enterotoxin B, staphylococcal results in increased expression of IL6 protein] (PMID 32872332)
- the compound inhibits the reaction [lipopolysaccharide, E coli O55-B5 results in increased secretion of IL6 protein] (PMID 19910459)
- the compound inhibits the reaction [lipopolysaccharide, Escherichia coli O111 B4 results in increased expression of IL6 mRNA] (PMID 32385136)
- the compound inhibits the reaction [lipopolysaccharide, Escherichia coli O111 B4 results in increased expression of IL6 protein] (PMID 32385136)
- the compound inhibits the reaction [Lipopolysaccharides results in increased expression of and results in increased secretion of IL6 protein] (PMID 26824325)
- [lipopolysaccharide, E coli O55-B5 co-treated with the compound] results in decreased expression of IL6 mRNA (PMID 30742662)
- the compound inhibits the reaction [Streptozocin results in decreased expression of INS1] (PMID 11357882)
- JUND results in increased susceptibility to the compound (PMID 18454173)

Compound: Dronabinol (MeSH D013759)
